Viridiplantae: enzymatic reactions outside pathways, EC 1.17

Source: PlantCyc

Reactions:
- a ribonucleoside pyrophosphate + a reduced thioredoxin => a 2'-deoxyribonucleoside 5'-pyrophosphate + an oxidized thioredoxin + H2O (EC 1.17.4.1; RIBONUCLEOSIDE-DIP-REDUCTI-RXN)
   enzyme: ribonucleoside diphosphate reductase [Arabidopsis thaliana], gene not recorded (protein ribonucleoside-pyrophosphate reductase); evidence: PMID 10542051, 17346262, 19492792, 16368684, 15158709, 7821432, 16399800. Note: General Background Ribonucleotide reductases (RNRs) catalyze the conversion of ribonucleotides to 2'-deoxyribonucleotides which are the precursors for DNA synthesis and repair. These enzymes are divided into three classes, I, II and III. Class I has been divided into classes Ia and Ib and recently class Ic was added (in ). All three classes share a conserved active site cysteine residue that is converted to a cysteinyl radical which abstracts a hydrogen atom form the ribose ring of the substrate. Classes I, II and III are distinguished by their metal and cofactor requirements and may vary in subunit composition, residues involved in catalysis, dependence on dioxygen, use of NDP and/or NTP substrates, electron source used as reductant, and number of allosteric sites. Class Ia enzymes are found in eukaryotes, eubacteria, bacteriophages and viruses (see the enzymes from humans, Arabidopsis thaliana and "E. coli). Class Ib enzymes are found in eubacteria (see ribonucleoside-diphosphate reductase 2 from E. coli). A class Ic enzyme has been identified in Chlamydia trachomatis. Class II enzymes have been found mostly in archaea and eubacteria (see the enzyme from Thermotoga maritima), although they were also reported from the eukaryotes Euglena gracilis and Dictyostelium discoideum. Class III (anaerobic, oxygen-sensitive) enzymes have been found in archaea, eubacteria and bacteriophages (see ribonucleoside-triphosphate reductase from E. coli). Reviewed in. About This Enzyme The class Ia ribonucleoside-diphosphate reductase (RDPR) from Arabidopsis thaliana catalyzes the conversion of all four ribonucleoside diphosphates to deoxyribonucleoside diphosphates. The active protein is a heterotetramer with an α2β2 structure. The large subunit is encoded by a single gene (AT2G21790) in the Arabidopsis genome, while the small subunit is encoded by three genes - AT3G23580, TSO2, and RNR2B. The cDNAs encoding both subunits of the Arabidopsis thaliana ribonucleotide reductase were isolated, and the proteins were recombinantly expressed in E. coli. The proteins formed an active holoenzyme and demonstrated ribonucleotide reductase activity [PMID 10542051]. The small subunit provides a dinuclear non-heme iron center and a stable tyrosyl radical while the large subunit provides the substrate-binding site, an activation site, and a specificity site. A mutation in the large subunit (clr8- crinkled leaves 8) causes chloroplast malformation and affects leaf development.
